Isoaspartate, Carbamoyl phosphate synthase-1, and Carbonic anhydrase-III as biomarkers of liver injury
Isoaspartate, Carbamoyl phosphate synthase-1, and Carbonic anhydrase-III as biomarkers of liver injury. Wayne G. Carter, et al. Biochem Biophys Res Commun. ;458(3):626-631. PMC4355035, Figure 1

Carboxyl methylation of L-isoaspartyl residues in proteins is catalysed by PIMT using SAM (methyl donor) to form an L-isoaspartyl-O-methylester and SAH. SAH hydrolysis to homocysteine and adenosine is catalysed by SAH hydrolase (SAHH), and can be inhibited by tubercidin. Re-methylation of homocysteine to methionine is provided by either vitamin B12 dependent methionine synthase (MS) activity or from the activity of betaine homocysteine methyltransferase (BHMT) using betaine. The conversion of methionine to SAM by methionine adenosyltransferase (MAT) utilizing ATP completes this cyclic part of the methionine metabolic pathway.
